EC 4.2.3.112: (+)-alpha-terpineol synthase

Reaction catalysed:
- (2E)-geranyl diphosphate + H2O = (R)-alpha-terpineol + diphosphate
Comments:
- The enzyme has been characterized from Santalum album (sandalwood).
- Also forms some (-)-limonene and traces of other monoterpenoids.
- See EC 4.2.3.16.
Class: Lyases (EC 4.-.-.-) > Carbon-oxygen lyases (EC 4.2.-.-) > Acting on phosphates (EC 4.2.3.-)
Rhea reactions: (2E)-geranyl diphosphate + H2O = (R)-alpha-terpineol + diphosphate (RHEA:32555)
Cofactors recorded on its proteins: Mg(2+) (6), Mn(2+) (4)
Pathways recorded on its proteins:
- Secondary metabolite biosynthesis; terpenoid biosynthesis (3)
- Terpene metabolism; oleoresin biosynthesis (1)

Swiss-Prot proteins (6 in 4 organisms):
- Magnolia grandiflora (Southern magnolia): B3TPQ7
- Pinus banksiana (Jack pine) (Pinus divaricata): TPS-Aterp (R9QMR5)
- Psilocybe cubensis (Psychedelic mushroom) (Stropharia cubensis): cubD (A0A8H8CFI5), cubE (A0A8H7XQ49)
- Santalum album (Indian sandalwood): B5A434, MonoTPS1 (F6M8I0)
